Pathway figure: KEGG pathway diagram
Paper: MiRNA Omics Reveal the Mechanisms of the Dual Effects of Selenium Supplementation on the Development of the Silkworm (Bombyx mori). Wen-Jie Ge, et al. Int J Mol Sci. 2025 Apr;26(7). PMC11989355, F4
Automatic matches of the figure's words to Homo sapiens gene names (unchecked): TH, POR, CA1

Caption: KEGG pathway diagram. Red represents the KEGG pathway and blue represents the enriched targets. (A) Oxidative phosphorylation in the F_50 μM group; (B) ribosome biogenesis in eukaryotes in the F_50 μM group; (C) Toll and Imd signaling pathway in the F_50 μM group; (D) oxidative phosphorylation in the F_200 μM group; (E) ribosome biogenesis in eukaryotes in the F_200 μM group; (F) spliceosome in the F_200 μM group
